MNXR169729: desmethylxanthohumol 6'-O-methyltransferase

Reaction: S-adenosyl-L-homocysteine + H(+) + 4'-O-methylxanthohumol = S-adenosyl-L-methionine + xanthogalenol
Mass and charge balanced.
EC numbers: 2.1.1.338 (desmethylxanthohumol 6'-O-methyltransferase)

The same reaction in each source database:
- Rhea 51700: xanthogalenol + S-adenosyl-L-methionine = 4'-O-methylxanthohumol + S-adenosyl-L-homocysteine + H(+)
